Curated chemical-gene interactions, Comparative Toxicogenomics Database
Organism: Canis lupus familiaris

Effects on cell and tissue processes:
- the compound results in decreased positive regulation of high voltage-gated calcium channel activity, in Pulmonary Artery, Muscle, Smooth, Vascular, Cells, Cultured (PMID 17640951)
- the compound inhibits the reaction [Serotonin results in increased positive regulation of inositol 1,4,5-trisphosphate-sensitive calcium-release channel activity], in Pulmonary Artery, Muscle, Smooth, Vascular, Cells, Cultured (PMID 17640951)
- the compound inhibits the reaction [Caffeine results in increased positive regulation of ryanodine-sensitive calcium-release channel activity], in Pulmonary Artery, Muscle, Smooth, Vascular, Cells, Cultured (PMID 17640951)

Compound: FLA 365 (MeSH C060909)
